Relative transcript levels for genes from carbon central metabolism for L-Phe overproducing strains
Metabolic transcription analysis of engineered Escherichia coli strains that overproduce L-phenylalanine. José Luis Báez-Viveros, et al. Microb Cell Fact. 2007;6:30-30. PMC2089068, Figure 4

Relative transcript levels for genes from carbon central metabolism for L-Phe overproducing strains. Metabolic network showing the relative gene transcription levels of genes related to the carbon central metabolism, fermentative pathways and the connection with the common aromatic amino acid pathway. Most relevant transcriptional responses in L-Phe overproducing strains are shown: JM101-ev2 (first value), PB12-ev2 (second value) and PB13-ev3 (third value), as compared to JM101. Metabolites abbreviations are depicted in Figure 3 legend.

Candidate Homo sapiens genes, from OCR of the figure and alias matching: GALP, RPIA, RPE, EDA, MAL, SDHA, SDHB, SDHC, CIT
